A KEGG ortholog group

[Functional classification]
KEGG Orthology (KO) > Brite Hierarchies > Protein families: metabolism > Photosynthesis proteins
Photosynthesis proteins > Antenna proteins > Chlorophyll a/b binding light-harvesting protein (PCB) - Prochlorophyta [OT]

Name of this ortholog: chlorophyll a/b binding light-harvesting protein PcbG
KEGG ortholog K08924
Symbol: pcbG

[References]
Bibby TS et al. Low-light-adapted Prochlorococcus species possess specific antennae for each photosystem. Nature 424:1051-4 (2003) doi:10.1038/nature01933
